EC 1.3.3.7: dihydrouracil oxidase (BRENDA)
Reaction: 5,6-dihydrouracil + O2 = Uracil + H2O2
Class: Oxidoreductases > Acting on the CH-CH group of donors > With oxygen as acceptor
Synonyms: oxidase, dihydrouracil

Protein in Rhodotorula glutinis: studied in [Owaki 1986]
Substrates and products in Rhodotorula glutinis: 5,6-dihydrouracil + O2 -> uracil + H2O2 (O2 is the only known electron acceptor, no substrates are dihydro-6-methyluracil, dihydro D-orotic acid and dihydro L-orotic acid) [Owaki 1986]; dihydrothymine + O2 -> thymine + H2O2 [Owaki 1986]
Cofactors in Rhodotorula glutinis: FMN (flavoprotein) [Owaki 1986]
Inhibitors (-) in Rhodotorula glutinis: 5-Bromouracil (competitive vs. dihydrouracil) [Owaki 1986]; 5-Chlorouracil (competitive vs. dihydrouracil) [Owaki 1986]; 5-fluorouracil (competitive vs. dihydrouracil) [Owaki 1986]; 5-Iodouracil (competitive vs. dihydrouracil) [Owaki 1986]; 5-Nitrouracil (competitive vs. dihydrouracil) [Owaki 1986]; p-chloromercuribenzoate [Owaki 1986]; thymine (competitive vs. dihydrouracil) [Owaki 1986]; Uracil (competitive vs. dihydrouracil) [Owaki 1986]
Ki in Rhodotorula glutinis: 0.003 mM for thymine [Owaki 1986]; 0.0035 mM for 5-Nitrouracil [Owaki 1986]; 0.01 mM for 5-fluorouracil [Owaki 1986]; 0.02 mM for 5-Chlorouracil [Owaki 1986]; 0.032 mM for 5-Bromouracil [Owaki 1986]; 0.035 mM for Uracil [Owaki 1986]; 0.088 mM for 5-Iodouracil [Owaki 1986]
KM in Rhodotorula glutinis: 0.05 mM for dihydrouracil [Owaki 1986]; 0.05 mM for Dihydrothymine [Owaki 1986]
Specific activity in Rhodotorula glutinis: 9.25 µmol/min/mg [Owaki 1986]
Molecular weight in Rhodotorula glutinis: 80000 Da (gel filtration) [Owaki 1986]
pH optimum in Rhodotorula glutinis: 7-8 [Owaki 1986]
Temperature optimum in Rhodotorula glutinis: 7-8 °C [Owaki 1986]
pH stability in Rhodotorula glutinis: 6-10 (1 h, 25°C, stable) [Owaki 1986]
Thermal stability in Rhodotorula glutinis: 30 °C (stable up to) [Owaki 1986]
Purification in Rhodotorula glutinis: ammonium sulfate, DEAE-cellulose, DEAE-Sephadex a-50, electrofocusing, Sephadex G-200, partially purified [Owaki 1986]

References:
[Owaki 1986] Owaki, J.; Uzura, K.; Minami, Z.; Kuai, K. Partial purification and characterization of dihydrouracil oxidase, a flavoprotein from Rhodotorula glutinis (1986), J. Ferment. Technol., 64, 205-210.